Potential role of FXI and FXII in the thrombotic and inflammation complications induced by SARsS-CoV-2 infection
Commentary on Acquired Factor XI Deficiency during SARS-CoV-2 Infection: Not Only Thrombosis. Maria E. de la Morena-Barrio. TH Open. 2020 Jul;4(3):e231-e232. PMC7487213, F1

Schematic representation of the potential role of FXI and FXII in the thrombotic and inflammation complications induced by SARsS-CoV-2 infection. The antithrombotic and anti-inflammatory capacity of the inhibition of contact pathway and FXI and FXII deficiency could be a therapeutic option in this disease with low risk of bleeding. Whether SARS-CoV-2 infection could produce antiphospholipid antibodies able to cause an acquired FXI deficiency with protective role remains to be clarified. F, factor; SARS-CoV-2, severe acute respiratory syndrome-coronavirus-2.
